One subsystem of OptFlux repository model iSR432, a genome-scale metabolic model of an organism that the file does not name: 10 reactions.

reaction | equation | compartment | EC | gene rule | PMID
glutamine-fructose-6-phosphatetransaminase | D-Fructose 6-phosphate + gln-L → D-Glucosamine 6-phosphate + glu-L | cytosol | 2.6.1.16 | - | -
phosphoglucosaminemutase | D-Glucosamine 1-phosphate ⇌ D-Glucosamine 6-phosphate | cytosol | 5.4.2.10 | - | -
glutamateracemase | glu-D ⇌ glu-L | cytosol | 5.1.1.3 | - | -
glucosamine-1-phosphateN-acetyltransferase | Acetyl-CoA + D-Glucosamine 1-phosphate → N-Acetyl-D-glucosamine 1-phosphate + CoA + H+ | cytosol | 2.3.1.157 | - | -
UDP-N-acetylglucosaminediphosphorylase | N-Acetyl-D-glucosamine 1-phosphate + H+ + UTP C9H11N2O15P3 → Diphosphate + UDP-N-acetyl-D-glucosamine | cytosol | 2.7.7.23 | - | -
UDP-N-acetylglucosamine1-carboxyvinyltransferase | Phosphoenolpyruvate + UDP-N-acetyl-D-glucosamine → Phosphate + UDP-N-acetyl-3-O-(1-carboxyvinyl)-D-glucosamine | cytosol | 2.5.1.7 | - | -
UDP-N-acetylenolpyruvoylglucosaminereductase | H+ + NADPH + UDP-N-acetyl-3-O-(1-carboxyvinyl)-D-glucosamine → NADP+ + UDP-N-acetylmuramate | cytosol | 1.1.1.158 | - | -
UDP-N-acetylmuramoyl-L-alaninesynthetase | ala-L + ATP C10H12N5O13P3 + UDP-N-acetylmuramate → ADP C10H12N5O10P2 + H+ + Phosphate + UDP-N-acetylmuramoyl-L-alanine | cytosol | 6.3.2.8 | - | -
UDP-N-acetylmuramoyl-L-alanyl-D-glutamatesynthetase | ATP C10H12N5O13P3 + glu-D + UDP-N-acetylmuramoyl-L-alanine → ADP C10H12N5O10P2 + H+ + Phosphate + UDP-N-acetylmuramoyl-L-alanyl-D-glutamate | cytosol | 6.3.2.9 | - | -
D-alanine-D-alanineligase(reversible) | 2 ala-D + ATP C10H12N5O13P3 ⇌ ADP C10H12N5O10P2 + D-Alanyl-D-alanine + H+ + Phosphate | cytosol | 6.3.2.4 | - | -

Subsystem: cell envelope